MNXR118563: apyrase

Reaction: 2 H(+) + dTMP + 2 phosphate = dTTP + 2 H2O
Mass and charge balanced.
Compounds:
- H(+) (MNXM1; mnx:PROTON), H, charge 1, SMILES [H+]
- dTMP (MNXM257; chebi:63528), C10H13N2O8P, charge -2, SMILES CC1=CN([C@H]2C[C@H](O)[C@@H](COP(=O)([O-])[O-])O2)C(=O)NC1=O
- phosphate (MNXM9; chebi:43474), HO4P, charge -2, SMILES [H]OP(=O)([O-])[O-]
- dTTP (MNXM394; chebi:37568), C10H13N2O14P3, charge -4, SMILES CC1=CN([C@H]2C[C@H](O)[C@@H](COP(=O)([O-])OP(=O)([O-])OP(=O)([O-])[O-])O2)C(=O)NC1=O
- H2O (WATER; mnx:WATER), H2O, charge 0, SMILES [H]O[H]
EC numbers: 3.6.1.5 (apyrase)

The same reaction in each source database:
- MetaCyc RXN-14200: dTTP + 2 H2O => dTMP + 2 phosphate + 2 H+
- Rhea 64956: dTTP + 2 H2O = dTMP + 2 phosphate + 2 H(+)
- ModelSEED rxn44853: 2 H2O + TTP = 2 Phosphate + 3 H+ + dTMP
